MNXR180398: Phosphoibulokinase

Reaction: D-ribulose 1,5-bisphosphate + H(+) + ADP = ATP + L-ribulose 5-phosphate
Mass and charge balanced.
Compounds:
- D-ribulose 1,5-bisphosphate (MNXM1106709; chebi:57870), C5H8O11P2, charge -4, SMILES O=C(COP(=O)([O-])[O-])[C@H](O)[C@H](O)COP(=O)([O-])[O-]
- H(+) (MNXM1; mnx:PROTON), H, charge 1, SMILES [H+]
- ADP (MNXM40333; chebi:456216), C10H12N5O10P2, charge -3, SMILES NC1=NC=NC2=C1N=CN2[C@@H]1O[C@H](COP(=O)([O-])OP(=O)([O-])[O-])[C@@H](O)[C@H]1O
- ATP (MNXM3; chebi:30616), C10H12N5O13P3, charge -4, SMILES NC1=NC=NC2=C1N=CN2[C@@H]1O[C@H](COP(=O)([O-])OP(=O)([O-])OP(=O)([O-])[O-])[C@@H](O)[C@H]1O
- L-ribulose 5-phosphate (MNXM901; chebi:58226), C5H9O8P, charge -2, SMILES O=C(CO)[C@@H](O)[C@@H](O)COP(=O)([O-])[O-]
EC numbers: 2.7.1.19 (phosphoribulokinase)

The same reaction in each source database:
- ModelSEED rxn33877 (Phosphoibulokinase; JM_Cre_131): ATP + L-ribulose-5-phosphate = ADP + H+ + D-Ribulose 1,5-bisphosphate
